RHEA:36203: alkylglycerophosphoethanolamine phosphodiesterase

Enzyme classification: EC 3.1.4.39, alkylglycerophosphoethanolamine phosphodiesterase
Equation: a 1-O-(1Z-alkenyl)-sn-glycero-3-phosphoethanolamine + H2O = a 1-O-(1Z-alkenyl)-sn-glycero-3-phosphate + ethanolamine + H(+)
Left side:
- a 1-O-(1Z-alkenyl)-sn-glycero-3-phosphoethanolamine [1-(Z)-alk-1-enyl-sn-glycero-3-phosphoethanolamine zwitterion]: CHEBI:77288; formula C7H15NO6PR, charge 0; SMILES */C=C\OC[C@@H](O)COP(=O)([O-])OCC[NH3+]
- H2O [water]: CHEBI:15377; formula H2O, charge 0; SMILES O
Right side:
- a 1-O-(1Z-alkenyl)-sn-glycero-3-phosphate [1-(Z)-alk-1-enyl-sn-glycero-3-phosphate(2−)]: CHEBI:77283; formula C5H8O6PR, charge -2; SMILES */C=C\OC[C@@H](O)COP(=O)([O-])[O-]
- ethanolamine [ethanolaminium(1+)]: CHEBI:57603; formula C2H8NO, charge 1; SMILES [NH3+]CCO
- H(+) [hydron]: CHEBI:15378; formula H, charge 1; SMILES [H+]
Reaction SMILES (left to right): */C=C\OC[C@@H](O)COP(=O)([O-])OCC[NH3+].[H]O[H]>>*/C=C\OC[C@@H](O)COP(=O)([O-])[O-].[NH3+]CCO.[H+]
Status: approved, chemically balanced.
Cross-references: MetaCyc RXN-17740; KEGG R07388

Literature: PMID:4855486
